# type III site-specific deoxyribonuclease
EC 3.1.21.5
Class: Hydrolases > Acting on ester bonds > Endodeoxyribonucleases producing 5'-phosphomonoesters
Also called: type III restriction enzyme; restriction-modification system

Reaction:
Endonucleolytic cleavage of DNA to give specific double-stranded fragments with terminal 5'-phosphates

Comment:
This is a large group of enzymes which, together with those now listed as EC 3.1.21.3 (type I site-specific deoxyribonuclease) and EC 3.1.21.4 (type II site-specific deoxyribonuclease), were previously listed separately in sub-subclasses EC 3.1.23 and EC 3.1.24. They have an absolute requirement for ATP but do not hydrolyse it; S-adenosy-L-methionine stimulates the reaction, but is not absolutely required. They recognize specific, short DNA sequences and cleave a short distance away from the recognition sequence. These enzymes exist as complexes with enzymes of similar specificity listed under EC 2.1.1.72 [site-specific DNA-methyltransferase (adenine-specific)] or EC 2.1.1.37 [DNA (cytosine-5-)-methyltransferase].

Orthologs:
type III restriction enzyme (res, K01156)

History:
EC 3.1.21.5 created 1984 from EC 3.1.23 and EC 3.1.24

References:
Roberts RJ. Restriction enzymes and their isoschizomers. Nucleic Acids Res 18 Suppl:2331-65 (1990) PMID:2159140
